Enzyme: nicotianamine aminotransferase
EC 2.6.1.80
Class: Transferases > Transferring nitrogenous groups > Transaminases
Systematic name: nicotianamine:2-oxoglutarate aminotransferase
Also called: NAAT; NAAT-I; NAAT-II; NAAT-III; nicotianamine transaminase

[Reaction]
- nicotianamine + 2-oxoglutarate = 3''-deamino-3''-oxonicotianamine + L-glutamate

[Reactions in KEGG]
- Nicotianamine + 2-Oxoglutarate <=> 3''-Deamino-3''-oxonicotianamine + L-Glutamate (R07277)

[Substrates]
- nicotianamine; 2-oxoglutarate

[Products]
- 3''-deamino-3''-oxonicotianamine; L-glutamate

[Pathways]
- Biosynthesis of various plant secondary metabolites (map00999)
- Metabolic pathways (map01100)
- Biosynthesis of secondary metabolites (map01110)

[Comment]
- A pyridoxal-phosphate protein. This enzyme is produced by grasses. They secrete both the nicotianamine and the transaminated product into the soil around them. Both compounds chelate iron(II) and iron(III); these chelators, called mugineic acid family phytosiderophores, are taken up by the grass, which is thereby supplied with iron.

[Orthologs]
- nicotianamine aminotransferase (NAAT, K14271)

[History]
- EC 2.6.1.80 created 2005

[References]
- Kanazawa K et al. Nicotianamine aminotransferase activities are correlated with the phytosiderophore secretions under Fe-deficient conditions in Gramineae. J Exp Bot 45:1903-1906 (1994)
- Takahashi M et al. Cloning two genes for nicotianamine aminotransferase, a critical enzyme in iron acquisition (Strategy II) in graminaceous plants. Plant Physiol 121:947-56 (1999) PMID:10557244
- Schaaf G et al. ZmYS1 functions as a proton-coupled symporter for phytosiderophore- and nicotianamine-chelated metals. J Biol Chem 279:9091-6 (2004) PMID:14699112
